Left side:
- 1,2-ditetradecanoyl-sn-glycero-3-phosphocholine [1,2-di-O-myristoyl-sn-glycero-3-phosphocholine]: CHEBI:45240; formula C36H72NO8P, charge 0; SMILES CCCCCCCCCCCCCC(=O)OC[C@H](COP(=O)([O-])OCC[N+](C)(C)C)OC(=O)CCCCCCCCCCCCC
- 1,2-di-(9Z-octadecenoyl)-sn-glycerol [1,2-dioleoyl-sn-glycerol]: CHEBI:52333; formula C39H72O5, charge 0; SMILES CCCCCCCC/C=C\CCCCCCCC(=O)OC[C@H](CO)OC(=O)CCCCCCC/C=C\CCCCCCCC
Right side:
- 1,2-ditetradecanoyl-sn-glycerol: CHEBI:80651; formula C31H60O5, charge 0; SMILES CCCCCCCCCCCCCC(=O)OC[C@H](CO)OC(=O)CCCCCCCCCCCCC
- 1,2-di-(9Z-octadecenoyl)-sn-glycero-3-phosphocholine [1,2-dioleoyl-sn-glycero-3-phosphocholine]: CHEBI:74669; formula C44H84NO8P, charge 0; SMILES CCCCCCCC/C=C\CCCCCCCC(=O)OC[C@H](COP(=O)([O-])OCC[N+](C)(C)C)OC(=O)CCCCCCC/C=C\CCCCCCCC
Reaction SMILES (left to right): CCCCCCCCCCCCCC(=O)OC[C@H](COP(=O)([O-])OCC[N+](C)(C)C)OC(=O)CCCCCCCCCCCCC.CCCCCCCC/C=C\CCCCCCCC(=O)OC[C@H](CO)OC(=O)CCCCCCC/C=C\CCCCCCCC>>CCCCCCCCCCCCCC(=O)OC[C@H](CO)OC(=O)CCCCCCCCCCCCC.CCCCCCCC/C=C\CCCCCCCC(=O)OC[C@H](COP(=O)([O-])OCC[N+](C)(C)C)OC(=O)CCCCCCC/C=C\CCCCCCCC
Status: approved, chemically balanced.

Enzymes curated in Swiss-Prot (1 proteins, 1 organisms):
- Arabidopsis thaliana (Mouse-ear cress): ROD1, Phosphatidylcholine:diacylglycerol cholinephosphotransferase 1 (Q9LVZ7; physiological direction left-to-right; experimental; PMID:19833868)

Literature: PMID:19833868

These participants make up RHEA:56412: 1,2-ditetradecanoyl-sn-glycero-3-phosphocholine + 1,2-di-(9Z-octadecenoyl)-sn-glycerol = 1,2-ditetradecanoyl-sn-glycerol + 1,2-di-(9Z-octadecenoyl)-sn-glycero-3-phosphocholine
